Organism: Arabidopsis thaliana
Source: AGRIS AtRegNet

Targets (5):
- PHV (AT1G30490), Homeobox-leucine zipper family protein / lipid-binding START domain-containing protein: direct, Taylor-Teeples et al. 2014, PMID 25533953
- PHB (AT2G34710), Homeobox-leucine zipper family protein / lipid-binding START domain-containing protein: direct, Taylor-Teeples et al. 2014, PMID 25533953
- REV (AT5G60690), Homeobox-leucine zipper family protein / lipid-binding START domain-containing protein: direct, Taylor-Teeples et al. 2014, PMID 25533953
- NAC101 (AT5G62380), NAC-domain protein 101: direct, Taylor-Teeples et al. 2014, PMID 25533953
- AT4G27435, fiber (DUF1218): direct, Taylor-Teeples et al. 2014, PMID 25533953

Regulon: DAG1 regulon
Regulator gene: AT3G61850, Dof-type zinc finger DNA-binding family protein
